Subunit: SNRNP200
Organism: Homo sapiens

Complexes listed under this subunit:
- SNRNP200 x2 [PDB; PDB:5urm]
- WBP4, SNRNP200 [PDB; PDB:7os1]